hsa-miR-4638-3p
Mus musculus, miRTarBase

Content: experimentally tested microRNA to target interactions; genes are those of the organism named

Weak evidence from HITS-CLIP聽, PMID 24038734 (1):
Txlna
